Reaction catalysed:
- Release of the N-terminal pyroglutamyl group from pGlu-|-His-Xaa tripeptides and pGlu-|-His-Xaa-Gly tetrapeptides
Cofactors recorded on its proteins: Zn(2+) (3)

Swiss-Prot proteins (3 in 3 organisms):
- Homo sapiens (Human): TRHDE (Q9UKU6)
- Mus musculus (Mouse): Trhde (Q8K093)
- Rattus norvegicus (Rat): Trhde (Q10836)

This is EC 3.4.19.6, pyroglutamyl-peptidase II.
Other names: PAP-II; pyroglutamyl aminopeptidase II; thyroliberinase; thyrotropin-releasing hormone degrading ectoenzyme; TRH-DE; TRH-degrading ectoenzyme; TRH-specific aminopeptidase
Class: Hydrolases (EC 3.-.-.-) > Acting on peptide bonds (peptidases) (EC 3.4.-.-) > Omega peptidases (EC 3.4.19.-)
Comments:
- Highly specific for thyrotropin releasing hormone (pyroglutamyl-histidyl-prolylamide).
- Will not cleave the pyroglutamyl-histidyl bond of luteinizing hormone releasing hormone.
- Found in serum and brain.
- Inhibited by metal chelators.
- Belongs to peptidase family M1.
